MNXR95696: D-alanine transaminase

Reaction: D-alanine (MNXM1105731) + 2-oxoglutarate (MNXM1368744) = pyruvate (MNXM23) + D-glutamate (MNXM331)
Mass and charge balanced.
Compounds:
- D-alanine (MNXM1105731; chebi:57416), C3H7NO2, charge 0, SMILES C[C@@H]([NH3+])C(=O)[O-]
- 2-oxoglutarate (MNXM1368744; chebi:16810), C5H4O5, charge -2, SMILES O=C([O-])CCC(=O)C(=O)[O-]
- pyruvate (MNXM23; chebi:15361), C3H3O3, charge -1, SMILES CC(=O)C(=O)[O-]
- D-glutamate (MNXM331; chebi:29986), C5H8NO4, charge -1, SMILES [NH3+][C@H](CCC(=O)[O-])C(=O)[O-]
EC numbers: 2.6.1.2 (alanine transaminase); 2.6.1.21 (D-amino-acid transaminase)

The same reaction in each source database:
- BiGG ALATA_D (D-alanine transaminase): D-Glutamate + Pyruvate = 2-Oxoglutarate + D-Alanine
- KEGG R01148 (D-alanine:2-oxoglutarate aminotransferase): D-Alanine + 2-Oxoglutarate <=> Pyruvate + D-Glutamate
- MetaCyc D-ALANINE-AMINOTRANSFERASE-RXN: D-alanine + 2-oxoglutarate <=> pyruvate + D-glutamate
- Rhea 15869: D-alanine + 2-oxoglutarate = D-glutamate + pyruvate
- SABIO-RK 1389: 2-Oxoglutarate + D-Alanine = Pyruvate + D-Glutamate
- ModelSEED rxn00849 (D-Alanine:2-oxoglutarate aminotransferase; D-alanine aminotransferase; D-alanine transaminase; D-alanine-D-glutamate transaminase; D-alanine:2-oxoglutarate aminotransferase; D-amino acid aminotransferase; D-amino acid transaminase; D-amino-acid transaminase; D-aspartate aminotransferase; D-aspartate transaminase; D-aspartic aminotransferase; R01148): 2-Oxoglutarate + D-Alanine = Pyruvate + D-Glutamate
- ModelSEED rxn27773 (D-alanine aminotransferase; D-ALANINE-AMINOTRANSFERASE-RXN.d; D-Alanine:2-oxoglutarate aminotransferase; D-alanine transaminase; D-alanine-D-glutamate transaminase; D-alanine:2-oxoglutarate aminotransferase; D-amino acid aminotransferase; D-amino acid transaminase; D-amino-acid transaminase; D-aspartate aminotransferase; D-aspartate transaminase; D-aspartic aminotransferase): 2-Oxoglutarate + D-Alanine = Pyruvate + D-Glutamate
- ModelSEED rxn27774 (D-alanine aminotransferase; D-ALANINE-AMINOTRANSFERASE-RXN.m; D-Alanine:2-oxoglutarate aminotransferase; D-alanine transaminase; D-alanine-D-glutamate transaminase; D-alanine:2-oxoglutarate aminotransferase; D-amino acid aminotransferase; D-amino acid transaminase; D-amino-acid transaminase; D-aspartate aminotransferase; D-aspartate transaminase; D-aspartic aminotransferase): 2-Oxoglutarate + D-Alanine = Pyruvate + D-Glutamate
- VMH ALATA_D: 2-Oxoglutarate + D-alanine => Pyruvate + D-Glutamate
